Organism: Homo sapiens
EC: 2.4.3.1
Specific function: Transfers sialic acid from the donor of substrate CMP-sialic acid to galactose containing acceptor substrates. Has alpha-2,6-sialyltransferase activity toward oligosaccharides that have the Gal-beta-1,4-GlcNAc sequence at the non-reducing end of their carbohydrate groups, but it has weak or no activities toward glycoproteins and glycolipids.

Reactions
CMP-N-acetylneuraminate+ = CMP+ (experimental data; R09298)

Associated metabolites
Cytidine 5'-monophosphate-N-acetylneuraminic acid; Cytidine monophosphate; (N-acetylneuraminosyl(a2-6)lactosamine)

Pathways
N-Glycan biosynthesis (map00510); Other types of O-glycan biosynthesis (map00514)

Gene Ontology
Biological process: oligosaccharide metabolic process; growth; multicellular organismal development; protein glycosylation
Cellular component: integral to Golgi membrane; integral to membrane; Golgi cisterna membrane
Molecular function: beta-galactoside alpha-2,6-sialyltransferase activity

Protein: Beta-galactoside alpha-2,6-sialyltransferase 2 (gene ST6GAL2, UniProt Q96JF0, HMDBP11957, locus 2q11.2-q12.1); also called Alpha 2,6-ST 2, CMP-N-acetylneuraminate-beta-galactosamide-alpha-2,6-sialyltransferase 2, ST6Gal II, Sialyltransferase 2, ST6GalII, hST6Gal II